Stau2 (MGI:MGI:1352508)
Organism: Mus musculus
Type: Gene Ontology causal activity model

Annotated activities:
- Stau2 has double-stranded RNA binding [sequence orthology: PMID 21266579]